Curated chemical-gene interactions, Comparative Toxicogenomics Database
Organism: Oreochromis mossambicus

The compound results in increased expression of mRNA:
- ESR1, ESR2, GHR1, IGF1 (PMID 19101654)

The compound results in decreased expression of mRNA:
- GHR (PMID 19101654)

The compound results in increased expression of protein:
- IGF1 (PMID 19101654)

Compound: 2,2-(2-chlorophenyl-4'-chlorophenyl)-1,1-dichloroethene (MeSH C054919)
